Lipoprotein biosynthesis (signal peptide cleavage) in Coxiella burnetii (strain Dugway 5J108-111)

Class: Protein modification

Member: Lipoprotein signal peptidase, gene lspA (CBUD_1671), UniProt A9KEI7, EC 3.4.23.36
  Release of signal peptides from bacterial membrane prolipoproteins. Hydrolyzes -Xaa-Yaa-Zaa-|-(S,diacylglyceryl)Cys-, in which Xaa is hydrophobic (preferably Leu), and Yaa (Ala or Ser) and Zaa (Gly or Ala) have small, neutral side chains.
  Location: Cell inner membrane; Multi-pass membrane protein
  Function: This protein specifically catalyzes the removal of signal peptides from prolipoproteins.
  Evidence for the pathway: by sequence model
